# PARP1
Organism: Homo sapiens

Complexes listed under this subunit:
PARP1, HPF1 [PDB; PDB:6m3i]
PARP1 x4, SMYD2 x2 [PDB; PDB:9ckc]
PARP1 x2, TIMELESS x2 [PDB; PDB:4xhu]
PARP1-LIG3 complex: PARP1, LIG3 [CORUM; PMID 29632340]
DYX1C1 transcription: PARP1, SFPQ, GTF2IRD1 [Compleat; PMID 18445785]
SWAP complex: NPM1, PARP1, NUCLEOLIN, SWAP70, CLEC2D [Compleat; PMID 9642267]
PARP1 x2 [PDB; PDB:5kpn, PDB:7s6m, PDB:1uk1, PDB:7kk6, PDB:1wok, PDB:8hlr, PDB:4oqa, PDB:5wrq]
Condensin I-PARP-1-XRCC1 complex: SMC2, PARP1, XRCC1, NCAPH, NCAPD2, NCAPG, SMC4 [CORUM, Compleat; PMID 16543152]